vinclozolin
Homo sapiens, Comparative Toxicogenomics Database, MeSH C025643

Vinclozolin results in increased expression of mRNA:
- ADAM12, CDK6 (PMID 36498866)
- AR (PMID 21310686)
- CYP19A1 (PMID 12127262)

Vinclozolin binds to protein:
- ESR1, PGR (PMID 14579009)
- AR (PMID 12676605)

Vinclozolin results in increased activity of protein:
- CYP19A1 (PMID 12127262)
- NR1I2 (PMID 25680588)
- NR1I3 (PMID 28927721)

Vinclozolin results in decreased expression of mRNA:
- MIR18B, MIR452, MIR653 (PMID 36498866)

Vinclozolin results in increased phosphorylation of protein:
- AKT1, MTOR (PMID 36498866)

Vinclozolin results in decreased activity of protein:
- AR (PMID 21251949)
- TPO (PMID 21809831)

Vinclozolin results in decreased expression of protein:
- BAX, TP53 (PMID 36498866)

Vinclozolin results in increased expression of protein:
- BCL2 (PMID 36498866)
- CYP1A1 (PMID 15979257)

Vinclozolin metabolite results in decreased activity of protein:
- AR (PMID 11861975)

Vinclozolin results in increased secretion of protein:
- KLK3 (PMID 20363314)

Interactions in context:
- AR protein affects the reaction [vinclozolin inhibits the reaction [Dihydrotestosterone results in increased expression of SRD5A1 mRNA]] (PMID 25324206)
- Dihydrotestosterone inhibits the reaction [vinclozolin results in increased activity of AR protein] (PMID 15064155)
- methoxyacetic acid inhibits the reaction [vinclozolin inhibits the reaction [Testosterone results in increased activity of AR protein]] (PMID 18486176)
- [procymidone co-treated with prochloraz co-treated with vinclozolin] inhibits the reaction [Dihydrotestosterone results in increased activity of AR protein] (PMID 26602169)
- [procymidone co-treated with vinclozolin] inhibits the reaction [Dihydrotestosterone results in increased activity of AR protein] (PMID 26602169)
- vinclozolin binds to and results in decreased activity of AR protein (PMID 15483189, 16417039, 16750840)
- [vinclozolin binds to and results in decreased activity of AR protein] inhibits the reaction [Metribolone binds to AR protein] (PMID 19564212)
- vinclozolin inhibits the reaction [[6-fluorotestosterone co-treated with Norgestrel] binds to and results in increased activity of AR protein] (PMID 33049310)
- vinclozolin inhibits the reaction [Dihydrotestosterone affects the localization of and results in increased phosphorylation of AR protein] (PMID 25324206)
- vinclozolin inhibits the reaction [Dihydrotestosterone binds to and results in increased activity of AR protein] (PMID 11861974, 11985887, 12676605)
- vinclozolin inhibits the reaction [Dihydrotestosterone binds to AR protein] (PMID 14579009)
- vinclozolin inhibits the reaction [Dihydrotestosterone results in increased activity of AR protein] (PMID 11861974, 12730620, 26602169)
- vinclozolin inhibits the reaction [Dihydrotestosterone results in increased expression of AR mRNA] (PMID 21310686)
- vinclozolin inhibits the reaction [Metribolone results in increased activity of AR protein] (PMID 10053169, 15084347, 18324785)
- vinclozolin inhibits the reaction [Stanozolol binds to and results in increased activity of AR protein] (PMID 29162470)
- vinclozolin inhibits the reaction [Stanozolol results in increased activity of AR protein] (PMID 28377212)
- vinclozolin inhibits the reaction [Testosterone results in increased activity of AR protein] (PMID 18486176)
- vinclozolin metabolite inhibits the reaction [Dihydrotestosterone binds to and results in increased activity of AR protein] (PMID 11861974, 12377982)
- vinclozolin metabolite inhibits the reaction [Dihydrotestosterone results in increased activity of AR protein] (PMID 11861974)
- vinclozolin metabolite inhibits the reaction [Metribolone results in increased activity of AR protein] (PMID 10053169, 18324785)
- vinclozolin results in decreased activity of [Dihydrotestosterone results in increased activity of AR protein] (PMID 16621434)
- vinclozolin inhibits the reaction [Testosterone results in increased expression of BAX mRNA] (PMID 31152826)
- [vinclozolin co-treated with Atrazine] results in decreased activity of CYP19A1 protein (PMID 17599374)
- [vinclozolin co-treated with o,p'-DDT] results in decreased activity of CYP19A1 protein (PMID 17599374)
- vinclozolin binds to and results in increased activity of ESR1 protein (PMID 16626760, 16750840, 33049310)
- vinclozolin inhibits the reaction [Estradiol binds to ESR1 protein] (PMID 14579009)
- vinclozolin binds to and results in increased activity of ESR2 protein (PMID 16626760, 16750840)
- vinclozolin inhibits the reaction [Dihydrotestosterone results in increased expression of KLK3 mRNA] (PMID 35595151)
- vinclozolin inhibits the reaction [Dihydrotestosterone results in increased secretion of KLK3 protein] (PMID 25324206, 35595151)
- vinclozolin metabolite inhibits the reaction [Dihydrotestosterone results in increased expression of KLK3 mRNA] (PMID 35595151)
- vinclozolin metabolite inhibits the reaction [Dihydrotestosterone results in increased secretion of KLK3 protein] (PMID 35595151)
- vinclozolin binds to and results in increased activity of NR1I2 protein (PMID 33049310)
- vinclozolin binds to and results in decreased activity of NR3C2 protein (PMID 16750840)
- vinclozolin binds to and results in decreased activity of PGR protein (PMID 16750840)
- vinclozolin inhibits the reaction [Progesterone binds to PGR protein] (PMID 14579009)
- vinclozolin inhibits the reaction [Progesterone results in increased expression of PGR protein] (PMID 18262749)
- vinclozolin binds to and results in increased activity of PPARG protein (PMID 33049310)
- vinclozolin inhibits the reaction [Testosterone binds to SLC39A9 protein] (PMID 31152826)
- vinclozolin inhibits the reaction [Dihydrotestosterone results in increased expression of SRD5A1 mRNA] (PMID 25324206)
- vinclozolin binds to and results in increased activity of THRA protein (PMID 33049310)
- vinclozolin binds to and results in increased activity of THRB protein (PMID 33049310)

Effects on cell and tissue processes:
- vinclozolin inhibits the reaction [Testosterone results in increased apoptotic nuclear changes], in Prostate, Cell Line, Tumor (PMID 31152826)
- vinclozolin results in decreased cell population proliferation, in HEK293 Cells (PMID 17599374)
- [vinclozolin co-treated with Dihydrotestosterone] results in increased cellular metabolic process, in Prostate, Cell Line, Tumor (PMID 35595151)
- vinclozolin results in increased cellular metabolic process, in Prostate, Cell Line, Tumor (PMID 35595151)
- vinclozolin results in increased lipid droplet formation, in Liver, Cell Line (PMID 37046073)
- vinclozolin inhibits the reaction [Dihydrotestosterone results in increased positive regulation of cell population proliferation], in Prostate, Cell Line, Tumor (PMID 25324206)
- vinclozolin affects regulation of androgen receptor signaling pathway, in Prostate, Cell Line, Tumor (PMID 25324206)
- vinclozolin affects regulation of steroid hormone biosynthetic process, in Adrenal Glands, Epithelial Cells, Cell Line, Tumor (PMID 23558297)
- vinclozolin results in decreased RNA methylation, in A549 Cells (PMID 31146095)
- [vinclozolin results in decreased RNA methylation] which results in decreased abundance of N-methyladenosine, in A549 Cells (PMID 31146095)
- [[Aroclors co-treated with Glutathione co-treated with Uridine Diphosphate Glucuronic Acid co-treated with Phosphoadenosine Phosphosulfate] results in increased xenobiotic metabolic process] inhibits the reaction [Aroclors results in increased susceptibility to vinclozolin], in Bone and Bones, Cell Line, Tumor (PMID 29162470)
- [[Aroclors co-treated with Glutathione co-treated with Uridine Diphosphate Glucuronic Acid co-treated with Phosphoadenosine Phosphosulfate] results in increased xenobiotic metabolic process] inhibits the reaction [[Aroclors results in increased susceptibility to vinclozolin] which results in increased activity of ESR1 protein], in Bone and Bones, Cell Line, Tumor (PMID 29162470)
- [Aroclors results in increased xenobiotic metabolic process] which results in increased susceptibility to vinclozolin, in Bone and Bones, Cell Line, Tumor (PMID 29162470)
- [[Aroclors results in increased xenobiotic metabolic process] which results in increased susceptibility to vinclozolin] which results in increased activity of ESR1 protein, in Bone and Bones, Cell Line, Tumor (PMID 29162470)
- vinclozolin inhibits the reaction [Testosterone results in increased zinc ion import across plasma membrane], in Prostate, Cell Line, Tumor (PMID 31152826)
